RASGAPs (RAS GTPase activating protein)
Signalling relations curated in SPIKE. Organism: Homo sapiens.
GAPs are important negative regulators of G-protein signaling. RAS-GAPs catalyze Ras-GTP hydrolysis. Oncogenic Ras mutations confer resistance to GAPs and remain constitutively active. The role of RAS-GAPs is the inactivation of the 3 Ras isoforms H-, K-, and N-Ras and their effector pathways.

- Family with members: RASA4, RASA1, SYNGAP1, DAB2IP, RASA2, RASAL1, RASAL3, RASAL2, NF1, RASA3
- Downstream: RASGAPs inhibits (-) GTP-Ras, acting on Ras GTPases [Grewal 2011, PMID 21779499]